Possible Homo sapiens genes, matched automatically to the figure's text: MSH2, MSH6, PCNA, POLE, MLH1, PMS2, EXO1

Caption: Eukaryotic DNA mismatch repair (MMR). The major MMR pathway initiates when MutSα (Msh2–Msh6) binds to a mismatch. This is followed by binding of MutLα[Mlh1 and Pms2 (or yeast Pms1)]. PCNA (proliferating cell nuclear antigen) activates MutLα to incise the nascent strand and the DNA ends are used for removing the replication error. After this, repair is completed by correct DNA synthesis and ligation. Abbreviation: RFC, replication factor C.
Paper: Eukaryotic Mismatch Repair in Relation to DNA Replication. Thomas A. Kunkel, et al. Annu Rev Genet. ;49:291-313. PMC5439269, F3
Pathway figure: Eukaryotic DNA mismatch repair (MMR)
